Increased Cholinergic Signaling
Key event 39, AOP-Wiki

Level of organisation: Organ
Organ: nervous system
Component: process ataxia (MP:0001393), action increased
Component: process hyperactivity (MP:0001399), action increased
Component: process paralysis (MP:0000753), action increased
Upstream events: Acetylcholinesterase (AchE) Inhibition; Acetylcholine accumulation in synapses
Downstream events: Respiratory distress/arrest; Dysregulation of heart rate and vascular tone; Impaired coordination and movement; Cognitive function, decreased; Decrease of neuronal network function

Part of:
- Acetylcholinesterase inhibition leading to acute mortality (AOP 16, as key event)
- Acetylcholinesterase Inhibition leading to Acute Mortality via Impaired Coordination & Movement​ (AOP 312, as key event)
- Organo-Phosphate Chemicals induced inhibition of AChE  leading to impaired cognitive function (AOP 405, as key event)

How it works:
Overview
-
Cholinergic signalling refers to the activation of receptors bound with acetylcholine. Receptors for acetylcholine are collectively referred to as either acetylcholine or cholinergic receptors. They break down into 2 different classes, muscarinic and nicotinic. Each receptor type is associated with specific downstream effects. The lists below are manifestations of associated with each receptor class.
-
Muscarinic: increased salivation, lacrimation, perspiration, miosis, blurred vision, abdominal cramps, vomiting, diarrhea, increased bronchial secretion, bronchoconstriction, urinary frequency, bradycardia, hypotension (Costa)
-
Nicotinic: tachycardia, transient hypertension, muscle fasciculations, twitching, cramps, generalized weakness, flaccid paralysis (Costa)
Signal Transduction
-
The signal transmission mechanisms of both nicotinic and muscarinic cholinergic receptors has been intensively studied.
-
The nicotinic acetylcholine receptor (nAchR) is associated with triggering excitatory responses in motor neurons and skeletal muscle cells (Lodish, 2000). Overstimulation of the diaphragm via nicotinic receptors can lead to respiratory arrest (De Candole, 1953).
-
The nAchR has been extensively studied in neuromuscular junctions. It is a ligand-gated cation channel that allows passage of both potassium and sodium ions. Opening of nAchR ligand-gated ion channels produces a net depolarization at the muscle cell membrane, which leads to release of intracellular calcium, which triggers muscle contraction (Lodish, 2000). In this manner, acetylcholine accumulation can lead to paralysis via overstimulation of nicotinic receptors.
-
Muscarinic receptors can transmit inhibitory signals. They are expressed on pre- and postsynaptic neurons, and on non-neuronal tissues throughout the body (Lodish, 2000).
-
Muscarinic receptors in the peripheral nervous system are activated by parasympathetic nerves present in airway smooth muscle, submucosal glands, and blood vessels where they trigger bronchoconstriction, mucus secretion, and vasodilatation, respectively (Coulson, 2003).
-
All muscarinic receptors are G-protein coupled receptors, but the specific features depends on the subtype.
Neuromodulator Role
-
In addition to breaking down acetylcholine’s effects in terms of the receptor types, researchers have started to look at acetylcholine’s effects in terms of acting as a neurotransmitter and as a neuromodulator. Classical neurotransmitters act on a time scale of one millisecond to tens of milliseconds. Some researchers have proposed that acetylcholine also acts as a neuromodulator that influences synaptic transmission, plasticity and coordinated firing of groups of neurons over time scales that are much longer than the millisecond time frames associated with neurotransmitters (Picciotto, 2012, Luchicchi, 2014).

How it is measured or detected:
-
In humans
-
Pupils - human patients experiencing cholinergic poisoning constricted or pinpointed pupils are frequently reported in clinical cohort studies covering organophosphate exposure (Wadia, 1974, Peter, 2014).
-
In embryonic fish and frogs
-
Spontaneous movements in developing fish and frog embryos are defined as flexing or side-to-side motion of the trunk or tail and free-swimming activity, defined as bilateral rhythmic flexing of the tail. Embryos were observed under a dissection microscope and the number of movements per minute was recorded. Spontaneous motion is measured at 1 day post fertilization (dpf) in zebrafish embryos and at 2 dpf in Xenopus (Watson, 2014).
-
Embryonic swimming activity in fish and frogs was measured at 5 dpf by placing larvae-containing dishes above an 8-wedged pie chart grid and counting the number of times a larvae crossed a grid line during a 1-min interval (Watson, 2014).

References:
-
Costa. Toxic effects of pesticides. In Casarett and Doull's Toxicology: The Basic Science of Poisons. 9th ed. pp 1055-1106.
-
De Candole, C.A., Douglas, W.W., Evans, C.L., Holmes, R., Spencer, K.E., Torrance, R.W., Wilson, K.M. 1953. The failure of respiration in death by anticholinesterase poisoning. Br J Pharmacol Chemother. 8(4):466-75.
-
Picciotto MR, Higley MJ, Mineur YS., Acetylcholine as a neuromodulator: cholinergic signaling shapes nervous system function and behavior. Neuron. 2012 Oct 4;76(1):116-29.
-
Luchicchi A, Bloem B, Viaña JN, Mansvelder HD, Role LW., Illuminating the role of cholinergic signaling in circuits of attention and emotionally salient behaviors. Front Synaptic Neurosci. 2014 Oct 27;6:24. doi: 10.3389/fnsyn.2014.00024. eCollection 2014.
-
Wadia RS, Sadagopan C, Amin RB, Sardesai HV. Neurological manifestations of organophosphorous insecticide poisoning. J Neurol Neurosurg Psychiatry. 1974 Jul;37(7):841-7.
-
Watson, Fiona L., Hayden Schmidt, Zackery K. Turman, Natalie Hole, Hena Garcia, Jonathan Gregg, Joseph Tilghman, and Erica A. Fradinger. 2014. “Organophosphate Pesticides Induce Morphological Abnormalities and Decrease Locomotor Activity and Heart Rate in Danio Rerio and Xenopus Laevis.” Environmental Toxicology and Chemistry 33 (6): 1337–45. https://doi.org/10.1002/etc.2559.
-
Peter, John Victor, Thomas Sudarsan, and John Moran. 2014. “Clinical Features of Organophosphate Poisoning: A Review of Different Classification Systems and Approaches.” Indian Journal of Critical Care Medicine 18 (11): 735–45. https://doi.org/10.4103/0972-5229.144017.
-
Lodish, Harvey, Arnold Berk, S. Lawrence Zipursky, Paul Matsudaira, David Baltimore, and James Darnell. 2000. “Neurotransmitters, Synapses, and Impulse Transmission.” Molecular Cell Biology. 4th Edition. https://www.ncbi.nlm.nih.gov/books/NBK21521/.
-
Coulson FR, Fryer AD. Muscarinic acetylcholine receptors and airway diseases. Pharmacol Ther. 2003 Apr;98(1):59-69.